MNXR165074: reaction in the MetaNetX namespace

Reaction: CO2 + succinamide-pyoverdine I + H2O = O2 + glutamate-pyoverdine I
Mass and charge balanced.

The same reaction in each source database:
- MetaCyc RXN-20772: glutamate-pyoverdine I + dioxygen => succinamide-pyoverdine I + CO2 + H2O
